Histidine Metabolism in an organism that the file does not name
Subsystem of OptFlux repository model iSR432, a genome-scale metabolic model of an organism that the file does not name. It holds 2 reactions.

1. histidinedecarboxylase (HISDC), EC 4.1.1.22
   H+ + his-L -> CO2 + Histamine extracellular  (cytosol)

2. Histidyl-tRNAsynthetase (HISTRS), EC 6.1.1.21
   ATP C10H12N5O13P3 + his-L + TRNA(His) -> AMP C10H12N5O7P + L-Histidyl-tRNA(His) + Diphosphate  (cytosol)